References for The Cereulide K+ Carrier (Cereulide) Family (TC 2.B.119)
============================================================

García-Calvo, J., T. Torroba, V. Brañas-Fresnillo, G. Perdomo, I. Cózar-Castellano, Y.H. Li, Y.M. Legrand, and M. Barboiu. (2019). Manipulation of Transmembrane Transport by Synthetic K Ionophore Depsipeptides and Its Implications in Glucose-Stimulated Insulin Secretion in β-Cells. Chemistry 25: 9287-9294.
Yuan, X., J. Shen, and H. Zeng. (2024). Artificial transmembrane potassium transporters: designs, functions, mechanisms and applications. Chem Commun (Camb) 60: 482-500.